One subsystem of Nogales2020 - Genome-scale metabolic network of Pseudomonas putida (iJN1462) (BioModels BIOMD0000001093), a genome-scale metabolic model of Pseudomonas putida: 1 reaction and 1 gene.
The model assigns no subsystems; reactions are grouped by the KEGG pathway of their KEGG reaction, so a group may be only a fragment of its pathway.

1. DTDPglucose 4,6-dehydratase, EC 4.2.1.46
   DTDPglucose -> DTDP-4-dehydro-6-deoxy-D-glucose + H2O  (cytosol)
   Genes: rffG
   Rhea 17221, 17222; KEGG R06513; MetaNetX MNXR104761

Subsystem: Biosynthesis of vancomycin group antibiotics